MNXR168463: reaction in the MetaNetX namespace

Reaction: hexadecanyl (9E)-octadecenoate (MNXM107550) + CoA (MNXM727276) = (9E)-octadecenoyl-CoA (MNXM1364156) + hexadecan-1-ol (MNXM1370881)
Mass and charge balanced.
Compounds:
- hexadecanyl (9E)-octadecenoate (MNXM107550; chebi:84072), C34H66O2, charge 0, SMILES CCCCCCCC/C=C/CCCCCCCC(=O)OCCCCCCCCCCCCCCCC
- CoA (MNXM727276; chebi:57287), C21H32N7O16P3S, charge -4, SMILES CC(C)(COP(=O)([O-])OP(=O)([O-])OC[C@H]1O[C@@H](N2C=NC3=C2N=CN=C3N)[C@H](O)[C@@H]1OP(=O)([O-])[O-])[C@@H](O)C(=O)NCCC(=O)NCCS
- (9E)-octadecenoyl-CoA (MNXM1364156; chebi:77537), C39H64N7O17P3S, charge -4, SMILES CCCCCCCC/C=C/CCCCCCCC(=O)SCCNC(=O)CCNC(=O)[C@H](O)C(C)(C)COP(=O)([O-])OP(=O)([O-])OC[C@H]1O[C@@H](N2C=NC3=C2N=CN=C3N)[C@H](O)[C@@H]1OP(=O)([O-])[O-]
- hexadecan-1-ol (MNXM1370881; chebi:16125), C16H34O, charge 0, SMILES CCCCCCCCCCCCCCCCO

The same reaction in each source database:
- Rhea 44128: (9E)-octadecenoyl-CoA + hexadecan-1-ol = hexadecyl (9E)-octadecenoate + CoA
